Regulon: PdhR regulon
Organism: Glaciecola sp. HTCC2999
Source: RegPrecise 3
Regulator type: Transcription factor
Regulation mode: repressor
Size: 8 genes in 2 operons
Method: comparative genomics reconstruction; positions are relative to the first gene's start codon
Biological process: Pyruvate metabolism
Effector: Pyruvate
Regulator family: GntR/Others
Regulator locus tag: GHTCC_010100002754
Regulog: PdhR - Alteromonadales

Regulated operons:
Operon oadG-oadA-oadB
  Site: ATTGGTCTTACCAAT at -221 (score 6)
  oadG (GHTCC_010100009300): Oxaloacetate decarboxylase gamma chain (EC 4.1.1.3)
  oadA (GHTCC_010100009305): Oxaloacetate decarboxylase alpha chain (EC 4.1.1.3)
  oadB (GHTCC_010100009310): Oxaloacetate decarboxylase beta chain (EC 4.1.1.3)
Operon pdhR-aceE-aceF-GHTCC_010100002769-lpdA
  Site: AATGGTATTACCAAT at -71 (score 5.7)
  pdhR (GHTCC_010100002754): Pyruvate dehydrogenase complex repressor
  aceE (GHTCC_010100002759): Pyruvate dehydrogenase E1 component (EC 1.2.4.1)
  aceF (GHTCC_010100002764): Dihydrolipoamide acetyltransferase component of pyruvate dehydrogenase complex (EC 2.3.1.12)
  GHTCC_010100002769: pyruvate dehydrogenase complex dihydrolipoamide acetyltransferase
  lpdA (GHTCC_010100002774): Dihydrolipoamide dehydrogenase of pyruvate dehydrogenase complex (EC 1.8.1.4)
